# RbsR - Pseudomonadaceae

Organism: Pseudomonadaceae
Source: RegPrecise 3
Regulator type: Transcription factor
Regulation mode: repressor
Genomes: Pseudomonas putida KT2440 (7 genes); Pseudomonas aeruginosa PAO1 (5 genes); Pseudomonas fluorescens Pf-5 (7 genes); Pseudomonas syringae pv. tomato str. DC3000 (7 genes); Pseudomonas entomophila L48 (7 genes)
Most common sites: CAACGCAAACGTTTGCTATC, TAACGCAAACGTTTGCGTCT, TTACGCAAACGTTTGCGCGG, CCTCGCAAACGTTTGCGTGT, CACCGCAAACGTTTGCGATC

Regulated gene orthologs, most conserved first:
- rbsB (Ribose ABC transport system, periplasmic ribose-binding protein RbsB (TC 3.A.1.2.1)): 5 of 5 genomes (PP2454, PA1946, PFL_2101, PSPTO2367, PSEEN1952)
- rbsA (Ribose ABC transport system, ATP-binding protein RbsA (TC 3.A.1.2.1)): 5 of 5 genomes (PP2455, PA1947, PFL_2102, PSPTO2368, PSEEN1953)
- rbsC (Ribose ABC transport system, permease protein RbsC (TC 3.A.1.2.1)): 5 of 5 genomes (PP2456, PA1948, PFL_2103, PSPTO2369, PSEEN1954)
- rbsR (Transcriptional repressor of ribose utilization, LacI family): 5 of 5 genomes (PP2457, PA1949, PFL_2104, PSPTO2370, PSEEN1955)
- rbsK (Ribokinase (EC 2.7.1.15)): 5 of 5 genomes (PP2458, PA1950, PFL_2105, PSPTO2371, PSEEN1956)
- rbsD (D-ribose pyranase (D-ribose mutarotase) (EC 5.5.1.n1)): 4 of 5 genomes (PP2459, PFL_2106, PSPTO2372, PSEEN1957)
- uriH (Inosine-uridine preferring nucleoside hydrolase (EC 3.2.2.1)): 4 of 5 genomes (PP2460, PFL_2107, PSPTO2373, PSEEN1958)

Biological process: Ribose utilization
Effector: Ribose
Regulator family: LacI
